Curated chemical-gene interactions, Comparative Toxicogenomics Database
Organism: Mus musculus

The compound analog results in decreased expression of protein:
- Akt1 (PMID 15276423)

The compound analog affects the localization of protein:
- Slc2a4 (PMID 15276423)

Interactions in context:
- the compound analog inhibits the reaction [INS1 protein results in increased uptake of Glucose] (PMID 15276423)

Compound: dimethylarsine (MeSH C062856)
